Data on one enzyme class from the literature (BRENDA)
Natural substrates and products in Wenyingzhuangia fucanilytica: alpha-L-Fucp(2OSO3-)-(1->3)-alpha-L-Fucp(2OSO3-)-(1->4)-alpha-L-Fucp(2OSO3-)-(1->3)-alpha-L-Fucp(2OSO3-) + H2O -> alpha-L-Fucp-(1->3)-alpha-L-Fucp(2OSO3-)-(1->4)-alpha-L-Fucp(2OSO3-)-(1->3)-alpha-L-Fucp(2OSO3-) + sulfate (the enzyme catalyzes a necessary step for subsequent fucoidan degradation by fucosidases) [Silchenko 2018]
Substrates and products in Wenyingzhuangia fucanilytica: 4-nitrophenyl sulfate + H2O -> 4-nitrophenol + sulfate [Silchenko 2018]; alpha-L-Fucp(2OSO3-)-(1->3)-alpha-L-Fucp(2,4-diOSO3-)-(1->4)-alpha-L-Fucp(2,3-diOSO3-)-(1->3)-alpha-L-Fucp(2OSO3-) + H2O -> alpha-L-Fucp-(1->3)-alpha-L-Fucp(2,4-diOSO3-)-(1->4)-alpha-L-Fucp(2,3-diOSO3-)-(1->3)-alpha-L-Fucp(2OSO3-) + sulfate [Silchenko 2018]; alpha-L-Fucp(2OSO3-)-(1->3)-alpha-L-Fucp(2OSO3-)-(1->4)-alpha-L-Fucp(2,3-diOSO3-)-(1->3)-alpha-L-Fucp(2OSO3-) + H2O -> alpha-L-Fucp-(1->3)-alpha-L-Fucp(2OSO3-)-(1->4)-alpha-L-Fucp(2,3-diOSO3-)-(1->3)-alpha-L-Fucp(2OSO3-) + sulfate [Silchenko 2018]; alpha-L-Fucp(2OSO3-)-(1->3)-alpha-L-Fucp(2OSO3-)-(1->4)-alpha-L-Fucp(2OSO3-)-(1->3)-alpha-L-Fucp(2OSO3-) + H2O -> alpha-L-Fucp-(1->3)-alpha-L-Fucp(2OSO3-)-(1->4)-alpha-L-Fucp(2OSO3-)-(1->3)-alpha-L-Fucp(2OSO3-) + sulfate [Silchenko 2018]; the enzyme has no action on native fucoidans from Fucus evanescens or Sargassum horneri. It does not catalyse desulfation of oligosaccharides alpha-L-Fucp(2,3-diOSO3-)-(1->3)-alpha-L-Fucp(2OSO3-)-(1->4)-alpha-L-Fucp(2,3-diOSO3-)-(1->3)-alpha-L-Fucp(2OSO3-), alpha-L-Fucp(2,3-diOSO3-)-(1->3)-alpha-L-Fucp(2,4-diOSO3-)-(1->4)-alpha-L-Fucp(2,3-diOSO3-)-(1->3)-alpha-L-Fucp(2OSO3-) and alpha-L-Fucp-(1->2)-alpha-L-Fucp-(1->4)-[alpha-L-Fucp(2,3-diOSO3-)-(1->3)]-alpha-L-Fucp(2OSO3-)-(1->4)-alpha-L-Fucp(2,3-diOSO3-)-(1->3)-alpha-L-Fucp(2OSO3-) [Silchenko 2018]
Metals and ions in Wenyingzhuangia fucanilytica: Ca2+ (the enzyme exhibits catalytic activity only in the presence of Ca2+ ions) [Silchenko 2018]
Molecular weight in Wenyingzhuangia fucanilytica: 55000 Da (SDS-PAGE) [Silchenko 2018]; 55940 Da (calculated from sequence) [Silchenko 2018]
pH optimum in Wenyingzhuangia fucanilytica: 7.8-8.4 [Silchenko 2018]
pH range in Wenyingzhuangia fucanilytica: 6-9 (catalytically active over a wide pH range from 6.0 to 9.0) [Silchenko 2018]
Temperature optimum in Wenyingzhuangia fucanilytica: 40-45 °C [Silchenko 2018]
pI in Wenyingzhuangia fucanilytica: 8.25 (calculated from sequence) [Silchenko 2018]
Cloning in Wenyingzhuangia fucanilytica: expression in Escherichia coli [Silchenko 2018]
Purification in Wenyingzhuangia fucanilytica: one step purification on Ni-NTA resin [Silchenko 2018]
Natural substrates and products in Wenyingzhuangia fucanilytica CZ1127: alpha-L-Fucp(2OSO3-)-(1->3)-alpha-L-Fucp(2OSO3-)-(1->4)-alpha-L-Fucp(2OSO3-)-(1->3)-alpha-L-Fucp(2OSO3-) + H2O -> alpha-L-Fucp-(1->3)-alpha-L-Fucp(2OSO3-)-(1->4)-alpha-L-Fucp(2OSO3-)-(1->3)-alpha-L-Fucp(2OSO3-) + sulfate (the enzyme catalyzes a necessary step for subsequent fucoidan degradation by fucosidases) [Silchenko 2018]
Substrates and products in Wenyingzhuangia fucanilytica CZ1127: 4-nitrophenyl sulfate + H2O -> 4-nitrophenol + sulfate [Silchenko 2018]; alpha-L-Fucp(2OSO3-)-(1->3)-alpha-L-Fucp(2,4-diOSO3-)-(1->4)-alpha-L-Fucp(2,3-diOSO3-)-(1->3)-alpha-L-Fucp(2OSO3-) + H2O -> alpha-L-Fucp-(1->3)-alpha-L-Fucp(2,4-diOSO3-)-(1->4)-alpha-L-Fucp(2,3-diOSO3-)-(1->3)-alpha-L-Fucp(2OSO3-) + sulfate [Silchenko 2018]; alpha-L-Fucp(2OSO3-)-(1->3)-alpha-L-Fucp(2OSO3-)-(1->4)-alpha-L-Fucp(2OSO3-)-(1->3)-alpha-L-Fucp(2OSO3-) + H2O -> alpha-L-Fucp-(1->3)-alpha-L-Fucp(2OSO3-)-(1->4)-alpha-L-Fucp(2OSO3-)-(1->3)-alpha-L-Fucp(2OSO3-) + sulfate [Silchenko 2018]; the enzyme has no action on native fucoidans from Fucus evanescens or Sargassum horneri. It does not catalyse desulfation of oligosaccharides alpha-L-Fucp(2,3-diOSO3-)-(1->3)-alpha-L-Fucp(2OSO3-)-(1->4)-alpha-L-Fucp(2,3-diOSO3-)-(1->3)-alpha-L-Fucp(2OSO3-), alpha-L-Fucp(2,3-diOSO3-)-(1->3)-alpha-L-Fucp(2,4-diOSO3-)-(1->4)-alpha-L-Fucp(2,3-diOSO3-)-(1->3)-alpha-L-Fucp(2OSO3-) and alpha-L-Fucp-(1->2)-alpha-L-Fucp-(1->4)-[alpha-L-Fucp(2,3-diOSO3-)-(1->3)]-alpha-L-Fucp(2OSO3-)-(1->4)-alpha-L-Fucp(2,3-diOSO3-)-(1->3)-alpha-L-Fucp(2OSO3-) [Silchenko 2018]

Enzyme: EC 3.1.6.B2: fucoidan-2-sulfatase.
Protein in Wenyingzhuangia fucanilytica: A0A1B1Y5P4 [Silchenko 2018]
Names used in Wenyingzhuangia fucanilytica: sulfated fucoidan exo-2O-sulfatase [Silchenko 2018]; Swf1 [Silchenko 2018]
Protein in Wenyingzhuangia fucanilytica CZ1127: A0A1B1Y5P4 [Silchenko 2018]

References:
[Silchenko 2018] Silchenko, A.S.; Rasin, A.B.; Zueva, A.O.; Kusaykin, M.I.; Zvyagintseva, T.N.; Kalinovsky, A.I.; Kurilenko, V.V.; Ermakova, S.P. Fucoidan sulfatases from marine bacterium Wenyingzhuangia fucanilytica CZ1127T (2018), Biomolecules, 8, 98.